MNXR174200: EnvZ

Reaction: ATP + Protein-Histidines = ADP + N(tele)-phospho-L-histidine residue
Mass and charge balanced.
Compounds:
- ATP (MNXM3; chebi:30616), C10H12N5O13P3, charge -4, SMILES NC1=NC=NC2=C1N=CN2[C@@H]1O[C@H](COP(=O)([O-])OP(=O)([O-])OP(=O)([O-])[O-])[C@@H](O)[C@H]1O
- Protein-Histidines (MNXM680853; seedM:cpd27934), C6H8N3O*2, charge 1, SMILES [*][NH2+][C@@H](CC1=CNC=N1)C([*])=O
- ADP (MNXM40333; chebi:456216), C10H12N5O10P2, charge -3, SMILES NC1=NC=NC2=C1N=CN2[C@@H]1O[C@H](COP(=O)([O-])OP(=O)([O-])[O-])[C@@H](O)[C@H]1O
- N(tele)-phospho-L-histidine residue (MNXM726994; chebi:83585), C6H8N3O4P*2, charge 0, SMILES [*]N[C@@H](CC1=CN(P(=O)(O)O)C=N1)C([*])=O
EC numbers: 2.7.13.2 (protein-histidine tele-kinase); 2.7.13.3 (histidine kinase)

The same reaction in each source database:
- ModelSEED rxn17699 (EnvZ; 2.7.13.3-RXN.c; ATP:protein-L-histidine N-phosphotransferase; HK1; HP165; Sln1p; histidine kinase; histidine kinase (ambiguous); histidine protein kinase (ambiguous); protein histidine kinase (ambiguous); protein kinase (histidine) (ambiguous)): ATP + Protein-Histidines = ADP + H+ + Protein-phospho-L-histidines
- ModelSEED rxn37947 (2.7.13.3-RXN.e; ATP:protein-L-histidine N-phosphotransferase; EnvZ; HK1; HP165; Sln1p; histidine kinase; histidine kinase (ambiguous); histidine protein kinase (ambiguous); protein histidine kinase (ambiguous); protein kinase (histidine) (ambiguous)): ATP + Protein-Histidines = ADP + H+ + Protein-phospho-L-histidines
- ModelSEED rxn37948 (2.7.13.3-RXN.r; ATP:protein-L-histidine N-phosphotransferase; EnvZ; HK1; HP165; Sln1p; histidine kinase; histidine kinase (ambiguous); histidine protein kinase (ambiguous); protein histidine kinase (ambiguous); protein kinase (histidine) (ambiguous)): ATP + Protein-Histidines = ADP + H+ + Protein-phospho-L-histidines
